Curated chemical-gene interactions, Comparative Toxicogenomics Database
Organism: Dreissena polymorpha

Effects on cell and tissue processes:
- the compound affects regulation of DNA-templated transcription, in Gills (PMID 23681738)

Compound: Metals, Heavy (MeSH D019216)
